Operon: rnb
Organism: Escherichia coli K-12 MG1655
Source: RegulonDB 14.5
Location: 1346978-1348912, reverse strand
Promoter sequences: the transcription start is the capital letter

Genes in order:
1. rnb (b1286): RNase II

Transcription units:
- rnb, from promoter rnbp1 (sigma70), start -217 from rnb, sequence aaccaatgggctgaccgtcattctgttgagcgcgctaccgttcaggcgatacaatggctgAcccgagcacccgatcgcttt; ends at a mapped terminator. Strong evidence, PMID 8932710.
- rnb, from promoter rnbp2 (sigma70), start -32 from rnb, sequence aatcgcgttgggtgagacatattaaccttgccgcgtcagacagattcgcgtaaaactgtcAgccgctctaatggccaccaa; ends at a mapped terminator. Strong evidence, PMID 8932710.
